hectochlorin intermediate-[HctF NRPS] 1 (cpd48759) in ModelSEED biochemistry

formula C36H57Cl2N4O16PR2S2, charge 0; SMILES *[NH2+][C@@H](COP(=O)([O-])OCC(C)(C)[C@@H](O)C(=O)NCCC(=O)NCCSC(=O)C(O)C(C)(C)OC(=O)c1csc(C(OC(=O)C(C)C(O)CCCC(C)(Cl)Cl)C(C)(C)O)n1)C(*)=O

MetaCyc HctF-PCP1-Intermediate

Formed in:
- 2,3-dihydroxy-3-methylbutanoyl-[PCP1 domain within HctF NRPS] + hectochlorin intermediate-[HctE NRPS] <=> a holo PCP2 domain within [HctE NRPS] + hectochlorin intermediate-[HctF NRPS] 1 (rxn58140)
Consumed in:
- NADP + an L-cysteinyl-[PCP2 domain within HctF NRPS] + hectochlorin intermediate-[HctF NRPS] 1 <=> H2O + NADPH + 2 H+ + a holo PCP2 domain within [HctE NRPS] + hectochlorin intermediate-[HctF NRPS] 2 (rxn57862)